Reaction catalysed:
- a (9Z,12Z)-octadecadienoyl-containing glycerolipid + 2 Fe(II)-[cytochrome b5] + O2 + 2 H(+) = a (9Z)-octadec-9-en-12-ynoyl-containing glycerolipid + 2 Fe(III)-[cytochrome b5] + 2 H2O
Rhea reactions: a (9Z,12Z)-octadecadienoyl-containing glycerolipid + 2 Fe(II)-[cytochrome b5] + O2 + 2 H(+) = a (9Z)-octadec-9-en-12-ynoyl-containing glycerolipid + 2 Fe(III)-[cytochrome b5] + 2 H2O (RHEA:46552)
Cofactors recorded on its proteins: Fe cation (1)
Pathways recorded on its proteins:
- Lipid metabolism; polyunsaturated fatty acid biosynthesis (1)

Swiss-Prot proteins (1 in 1 organisms):
- Crepis alpina (Hawksbeard): O81931

This is EC 1.14.19.39, acyl-lipid Delta(12)-acetylenase.
Other names: Delta12 fatty acid acetylenase
Class: Oxidoreductases (EC 1.-.-.-) > Acting on paired donors, with incorporation or reduction of molecular oxygen. The oxygen incorporated need not be derived from O2 (EC 1.14.-.-) > With oxidation of a pair of donors resulting in the reduction of molecular oxygen to two molecules of water (EC 1.14.19.-)
Comments:
- The enzyme, characterized from the plant Crepis alpina, converts the double bond at position 12 of linoleate into a triple bond.
- The product is the main fatty acid found in triacylglycerols in the seed oil of Crepis alpina.
- Formerly EC 1.14.99.33.
